# Apex1 (apurinic/apyrimidinic endonuclease 1)

Organism: Mus musculus
Source: PhosphoSitePlus regulatory sites

Modified sites with a known effect (1):
- T232 phosphorylation: NKKNAGFtPQERQGF | domain Exo_endo_phos | function: enzymatic activity, inhibited | process: apoptosis, altered | note: in vitro and in MPP-treated neurons | PMID 20473298

Protein type: DNA repair, damage; DNA-binding; Deoxyribonuclease; EC 4.2.99.18; Endoplasmic reticulum; Hydrolase; Lyase; Nuclear receptor co-regulator; Nucleolus; Transcription, coactivator/corepressor
UniProt: P28352
